Left side:
- L-serine [L-serine zwitterion]: CHEBI:33384; formula C3H7NO3, charge 0; SMILES [NH3+][C@@H](CO)C(=O)[O-]
- H(+) [hydron]: CHEBI:15378; formula H, charge 1; SMILES [H+]
Right side:
- ethanolamine [ethanolaminium(1+)]: CHEBI:57603; formula C2H8NO, charge 1; SMILES [NH3+]CCO
- CO2 [carbon dioxide]: CHEBI:16526; formula CO2, charge 0; SMILES O=C=O
Reaction SMILES (left to right): [NH3+][C@@H](CO)C(=O)[O-].[H+]>>[NH3+]CCO.O=C=O
Status: approved, chemically balanced.

Enzymes curated in Swiss-Prot (5 proteins, 3 organisms):
- Arabidopsis thaliana (Mouse-ear cress): SDC, Serine decarboxylase (Q9MA74; physiological direction left-to-right; experimental; PMID:11461929)
- Camellia sinensis var. sinensis (China tea): SerDC, Serine decarboxylase (A0A4S4DBB3; physiological direction left-to-right; experimental; PMID:39287621)
- Oryza sativa subsp. japonica (Rice): SDC1, Serine decarboxylase 1 (Q6ESZ9); LOC_Os04g04640, Serine decarboxylase 3 (Q7X8D4); Os10g0105700, Serine decarboxylase 2 (Q8RV06)

Literature: PMID:11461929, PMID:39287621

These participants make up RHEA:45824: L-serine + H(+) = ethanolamine + CO2
Gene Ontology function: GO:0102705 serine decarboxylase activity
Cross-references: MetaCyc RXN-5641; KEGG R12757
